Relations of Homo sapiens SCD5 in HumanCyc, through Pathway Commons
Pathway Commons derived these pairs by rule from the database's reactions. Any PMIDs belong to those reactions, and may not test the pair.

SCD5 catalyses a step that precedes the step catalysed by ELOVL7 [PMID 21959040]; SOAT1 [PMID 9020103].